multiple organisms: enzymatic reactions outside pathways, EC 6.5

Source: MetaCyc

Reactions:
- an [RNA]-3'-ribonucleoside-3'-phosphate + a 5'-hydroxy-ribonucleotide-3'-[RNA] + GTP => a ribonucleic acid + GMP + diphosphate (EC 6.5.1.8; RXN-17905)
   enzyme: 3'-PO4/5'-OH RNA ligase [Escherichia coli], encoded by rtcB (b3421); cofactors: Mn2+; located in cytosol
- an [RNA]-3'-ribonucleoside-2',3'-cyclophosphate + a 5'-hydroxy-ribonucleotide-3'-[RNA] + GTP + H2O => a ribonucleic acid + GMP + diphosphate + H+ (EC 6.5.1.8; RXN0-6566)
   enzyme: RNA ligase [Homo sapiens], encoded by ZBTB8OS (Q8IWT0) + C2orf49 (Q9BVC5) + C14orf166 (CGI-99) + FAM98B (Q52LJ0) + DDX1 (Q92499)
   enzyme: RNA ligase [Escherichia coli], encoded by rtcB (b3421); cofactors: Mn2+; located in cytosol
- an [RNA]-3'-ribonucleoside-3'-phosphate + ATP => an [RNA]-3'-ribonucleoside-2',3'-cyclophosphate + diphosphate + AMP (EC 6.5.1.4; RNA-3-PHOSPHATE-CYCLASE-RXN)
   enzyme: RNA 3′-terminal-phosphate cyclase [Methanothermobacter thermautotrophicus], encoded by MthRnl (O27289)
   enzyme: RNA 3'-terminal phosphate cyclase [Escherichia coli], encoded by rtcA (b4475); cofactors: Mn2+; located in cytosol
- a 5'-half-tRNA molecule with a 2',3'-cyclic phosphate end + a 3'-half-tRNA molecule with a 5'-OH end + 2 ATP + H2O => a 2'-phospho-[ligated tRNA] + AMP + 2 H+ + ADP + diphosphate (EC 6.5.1.M3; RXN-12056)
   enzyme: tRNA ligase [Saccharomyces cerevisiae], encoded by TRL1 (YJL087C)
- an [RNA]-3'-hydroxyl + a 5'-phospho-ribonucleoside-[RNA] + ATP => a ribonucleic acid + AMP + diphosphate (EC 6.5.1.3; RNA-LIGASE-ATP-RXN)
   enzyme: RNA ligase (ATP) [Tequatrovirus T4], encoded by Y10A (P32277); cofactors: Mg2+
   enzyme: RNA ligase (ATP) [Methanothermobacter thermautotrophicus], encoded by MthRnl (O27289); cofactors: Mg2+
- a [DNA]-3'-hydroxyl + a 5'-phospho-[DNA] + NAD+ => DNAn + AMP + β-nicotinamide D-ribonucleotide + H+ (EC 6.5.1.6, 6.5.1.2; DNA-LIGASE-NAD+-RXN)
   enzyme: DNA ligase [Escherichia coli], encoded by ligB (b3647), ligA (b2411); cofactors: Mg2+; located in cytosol
- ATP + a [DNA]-nucleotide-3'-phosphate + H+ => a [DNA]-3'-(5'-diphosphoadenosine) + diphosphate (EC 6.5.1.M2; RXN-17938)
   enzyme: DNA 3'-adenylylase [Methanothermobacter thermautotrophicus], encoded by MthRnl (O27289)
- a [DNA]-3'-hydroxyl + a 5'-phospho-[DNA] + ATP => DNAn + AMP + diphosphate (EC 6.5.1.7, 6.5.1.1, 6.5.1.6; DNA-LIGASE-ATP-RXN)
   enzyme: DNA ligase (ATP) [Methanothermobacter thermautotrophicus], encoded by MthRnl (O27289); cofactors: Mg2+
- a 5'-half-tRNA molecule with a 2',3'-cyclic phosphate end + a 3'-half-tRNA molecule with a 5'-OH end <=> a ligated tRNA with a 2'-5' linkage (EC 6.5.1.-; RXN0-5062)
   enzyme: 2'-5' RNA ligase [Escherichia coli], encoded by thpR (b0147)
